EC 1.8.98.4: coenzyme F420:CoB-CoM heterodisulfide,ferredoxin reductase (BRENDA)
Reaction: 2 oxidized coenzyme F420 + 2 reduced ferredoxin [iron-sulfur] cluster +
Synonyms: HdrA2, hdrA2B2C2
BRENDA pathways: coenzyme M biosynthesis
MetaCyc pathways: coenzyme B/coenzyme M regeneration III (coenzyme F420-dependent)

Protein in Methanosarcina acetivorans: studied in [Yan 2017, Yan 2018]
Natural substrates and products in Methanosarcina acetivorans: oxidized coenzyme F420 + reduced ferredoxin [iron-sulfur] cluster + CoB + CoM + H+ -> reduced coenzyme F420 + oxidized ferredoxin [iron-sulfur] cluster + CoM-S-S-CoB [Yan 2017]; 2 oxidized coenzyme F420 + 2 reduced ferredoxin [iron-sulfur] cluster + CoB + CoM + 2 H+ -> 2 reduced coenzyme F420 + 2 oxidized ferredoxin [iron-sulfur] cluster + CoM-S-S-CoB [Yan 2018]
Cofactors in Methanosarcina acetivorans: [4Fe-4S]-center [Yan 2017]; coenzyme F420 [Yan 2018]; Ferredoxin [Yan 2018]
Metals and ions in Methanosarcina acetivorans: Zn2+ (required) [Yan 2017]
Function in Methanosarcina acetivorans: metabolism (reduction of the disulfide of coenzyme M and coenzyme B (CoMS-SCoB) by heterodisulfide reductases (HdrED and HdrABC) is the final step in all methanogenic pathways. Flavin-based electron bifurcation (FBEB) by soluble HdrABC homologues play additional roles in driving essential endergonic reactions at the expense of the exergonic reduction of CoMS-SCoM. In the first step of the CO2 reduction pathway, HdrABC complexed with hydrogenase or formate dehydrogenase generates reduced ferredoxin (Fdx2-) for the endergonic reduction of CO2 coupled to the exergonic reduction of CoMS-SCoB dependent on FBEB of electrons from H2 or formate. Roles for HdrABC:hydrogenase complexes are also proposed for pathways wherein the methyl group of methanol is reduced to methane with electrons from H2. The HdrABC complexes catalyze FBEB-dependent oxidation of H2 for the endergonic reduction of Fdx driven by the exergonic reduction of CoMS-SCoB. The Fdx2- supplies electrons for reduction of the methyl group to methane. In H2- independent pathways, three-fourths of the methyl groups are oxidized producing Fdx2- and reduced coenzyme F420 (F420H2). The F420H2 donates electrons for reduction of the remaining methyl groups to methane requiring transfer of electrons from Fdx2- to F420. When switched from growth with methanol to growth with acetate, Methanosarcina acetivorans upregulates an electron bifurcating heterodisulfide reductase (HdrA2B2C2) that oxidizes F420H2 and reduces Fdx driven by reduction of CoMS-SCoB. A role has been proposed for sHdrA2B2C2 dependent on reduction of NAD-like coenzyme F420 (F420) by the Rnf complex analogous to Fdx-dependent reduction of NADC by homologous Rnf complexes from the domain Bacteria. In this way, Fdx reduced by HdrA2B2C2 is re-oxidized by Rnf thereby supplementing the translocation of Na+. HdrA2B2C2 is involved in reverse methanogenesis) [Yan 2018]; physiological function (The HdrABC complexes catalyze FBEB-dependent oxidation of H2 for the endergonic reduction of Fdx driven by the exergonic reduction of CoMS-SCoB. The Fdx2- supplies electrons for reduction of the methyl group to methane. In H2- independent pathways, three-fourths of the methyl groups are oxidized producing Fdx2- and reduced coenzyme F420 (F420H2). The F420H2 donates electrons for reduction of the remaining methyl groups to methane requiring transfer of electrons from Fdx2- to F420. HdrA1B1C1 is proposed to catalyze FBEB-dependent oxidation of Fdx2- for the endergonic reduction of F420 driven by the exergonic reduction of CoMS-SCoB. When switched from growth with methanol to growth with acetate, Methanosarcina acetivorans upregulates an electron bifurcating heterodisulfide reductase (HdrA2B2C2) that oxidizes F420H2 and reduces Fdx driven by reduction of CoMS-SCoB. A role has been proposed for HdrA2B2C2 dependent on reduction of NAD-like coenzyme F420 (F420) by the Rnf complex analogous to Fdx-dependent reduction of NADC by homologous Rnf complexes from the domain Bacteria) [Yan 2018]
Subunits in Methanosarcina acetivorans: x * 87000, subunit HdrA2, SDS-PAGE [Yan 2017]
Cloning in Methanosarcina acetivorans: expressed in Escherichia coli BL21(DE3) cells [Yan 2017]
Names used in Methanosarcina acetivorans: HdrA2 (subunit) [Yan 2017]; hdrA2B2C2 [Yan 2017, Yan 2018]

Protein in Methanosarcina barkeri: studied in [Holmes 2018]
Natural substrates and products in Methanosarcina barkeri: 2 oxidized coenzyme F420 + 2 reduced ferredoxin [iron-sulfur] cluster + CoB + CoM + 2 H+ -> 2 reduced coenzyme F420 + 2 oxidized ferredoxin [iron-sulfur] cluster + CoM-S-S-CoB [Holmes 2018]
Cofactors in Methanosarcina barkeri: coenzyme F420 (reduced F420 is a direct electron donor in the carbon dioxide reduction pathway and also serves as the electron donor for the proposed HdrABC-catalyzed electron bifurcation reaction in which reduced ferredoxin (also required for carbon dioxide reduction) is generated with simultaneous reduction of CoM-S-S-CoB) [Holmes 2018]; Ferredoxin [Holmes 2018]
Function in Methanosarcina barkeri: metabolism (generalized model for electron and proton flux during hydrogen interspecies electron transfer (HIT) and direct interspecies electron transfer (DIET) with growth on ethanol as an example, overview. Electron and protons are transported by different mechanisms during DIET. Electron transfer is direct, through e-pili and other electrical contacts. Protons move by diffusion creating a positive proton pressure outside the cell. A mechanism for proton translocation into the cell is required for charge balance in the cytoplasm when cytoplasmic electron acceptors (EA) are reduced and to prevent acidification of the external space between cells. The transcriptome reflects faster growth during HIT and possible greater importance of membrane and outer-surface proteins during DIET. Model for electron and proton flux for carbon dioxide reduction to methane in Methanosarcina barkeri during DIET-based growth, overview) [Holmes 2018]; physiological studies of direct interspecies electron transfer (DIET) require defined co-cultures. Geobacter metallireducens is an environmentally relevant pure culture model for electron-donating partners for DIET because Geobacter species function as the electron-donating partner in important methanogenic environments such as anaerobic digesters and terrestrial wetlands. Studies with defined co-cultures in which Geobacter metallireducens is the electron-donating partner for DIET have suggested that c-type cytochromes and electrically conductive pili [e-pili] facilitate electron transport from Geobacter metallireducens to the electron accepting partner. However, Methanosarcina barkeri, a methanogen shown to participate in DIET, does not possess outer-surface c-type cytochromes or e-pili [Holmes 2018]; physiological function (direct interspecies electron transfer (DIET) is important in diverse methanogenic environments. In DIET, electrically conductive pili [e-pili] and associated electron transport proteins deliver electrons to cytoplasmic electron acceptors. Protons have to be translocated into the cytoplasm for charge balance. The transcriptome of Methanosarcina barkeri grown via DIET in co-culture with Geobacter metallireducens compared with its transcriptome when grown via H2 interspecies transfer (HIT) with Pelobacter carbinolicus shows that transcripts for the F420H2 dehydrogenase (Fpo) and the heterodisulfide reductase, HdrABC, are more abundant during growth on DIET. Electrons delivered to methanophenazine in the cell membrane are transferred to Fpo (cf. EC 1.8.98.1). The external proton gradient necessary to drive the otherwise thermodynamically unfavorable reverse electron transport for Fpo-catalyzed F420 reduction is derived from protons released from Geobacter metallireducens metabolism. Reduced F420 is a direct electron donor in the carbon dioxide reduction pathway and also serves as the electron donor for the proposed HdrABC-catalyzed electron bifurcation reaction in which reduced ferredoxin (also required for carbon dioxide reduction) is generated with simultaneous reduction of CoM-S-S-CoB) [Holmes 2018]
Source tissue in Methanosarcina barkeri: cell culture (coculture of Methanosarcina barkeri with Geobacter metallireducens, transcriptome analysis, overview. Out of the 3809 predicted protein-coding genes in the Methanosarcina barkeri MS genome, 1912 and 1909 genes have expression levels that are higher than the median in DIET-grown cells, respectively) [Holmes 2018]

Protein in Methanosarcina barkeri DSM 800 / Methanosarcina barkeri MS: studied in [Holmes 2018]
Natural substrates and products in Methanosarcina barkeri DSM 800 / Methanosarcina barkeri MS: 2 oxidized coenzyme F420 + 2 reduced ferredoxin [iron-sulfur] cluster + CoB + CoM + 2 H+ -> 2 reduced coenzyme F420 + 2 oxidized ferredoxin [iron-sulfur] cluster + CoM-S-S-CoB [Holmes 2018]

Natural substrates and products in Methanosarcina barkeri MS DSM 800: 2 oxidized coenzyme F420 + 2 reduced ferredoxin [iron-sulfur] cluster + CoB + CoM + 2 H+ -> 2 reduced coenzyme F420 + 2 oxidized ferredoxin [iron-sulfur] cluster + CoM-S-S-CoB [Holmes 2018]

References:
[Yan 2017] Yan, Z.; Wang, M.; Ferry, J.G. A ferredoxin- and F420H2-dependent, electron-bifurcating, heterodisulfide reductase with homologs in the domains Bacteria and Archaea (2017), mBio, 8, e02285-16 .
[Yan 2018] Yan, Z.; Ferry, J. Electron bifurcation and confurcation in methanogenesis and reverse methanogenesis (2018), Front. Microbiol., 9, 1322 .
[Holmes 2018] Holmes, D.; Rotaru, A.; Ueki, T.; Shrestha, P.; Ferry, J.; Lovley, D. Electron and proton flux for carbon dioxide reduction in Methanosarcina barkeri during direct interspecies electron transfer (2018), Front. Microbiol., 9, 3109 .